piezo1 (ZFIN:ZDB-GENE-041111-255)
Organism: Danio rerio
Type: Gene Ontology causal activity model

Annotated activities:
- piezo1 acts causally upstream of or within erythrocyte homeostasis [mutant phenotype: PMID 23872304]
- piezo1 acts causally upstream of or within homeostasis of number of cells within a tissue [mutant phenotype: PMID 22504183]
- piezo1 acts causally upstream of or within epidermal cell division [mutant phenotype: PMID 28199303]
- piezo1 acts causally upstream of or within ventriculo bulbo valve development [mutant phenotype: PMID 31524599]
- piezo1 acts causally upstream of or within cell volume homeostasis [mutant phenotype: PMID 23872304]